Bub1b (MGI:MGI:1333889)
GO-CAM causal activity model. Organism: Mus musculus.

Annotated activities:
- Bub1b acts causally upstream of or within metaphase/anaphase transition of mitotic cell cycle (occurs in small intestine; occurs in epithelial cell) [genetic interaction: PMID 15767571]
- Bub1b acts causally upstream of or within metaphase/anaphase transition of mitotic cell cycle (occurs in hematopoietic stem cell) [genetic interaction: PMID 15767571]
- Bub1b acts causally upstream of or within protein localization to chromosome, centromeric region (occurs in spermatocyte; primary input Kif2c) [mutant phenotype: PMID 19283064]
Other statements:
- Bub1b (located in kinetochore (part of fibroblast)) [direct assay: PMID 17938250]
- Bub1b (located in kinetochore (part of oocyte)) [direct assay: PMID 32284991]
- Bub1b (located in kinetochore (part of spermatocyte)) [direct assay: PMID 18765791]
- Bub1b (located in kinetochore) [sequence orthology: GO_REF:0000008]
- Bub1b (part of outer kinetochore (part of spermatocyte)) [direct assay: PMID 19283064]
- Bub1b (part of outer kinetochore) [direct assay: PMID 14519686]